Data on one enzyme class from the literature (BRENDA) (part 31 of 31)

Organism:
- Murine sarcoma virus 3611 P00532 [Kan 1984, Mark 1984]
- Myeloproliferative sarcoma virus P10421 clone ts159 [Friel 1987]

Enzyme: EC 2.7.10.2: non-specific protein-tyrosine kinase.

References:
[Kan 1984] Kan, N.C.; Flordellis, C.S.; Mark, G.E.; Duesberg, P.H.; Papas, T.S. A common onc gene sequence transduced by avian carcinoma virus MH2 and by murine sarcoma virus 3611 (1984), Science, 223, 813-816.
[Friel 1987] Friel, J.; Stocking, C.; Stacey, A.; Ostertag, W. A temperature-sensitive mutant of the myeloproliferative sarcoma virus, altered by a point mutation in the mos oncogene, has been modified as a selectable retroviral vector (1987), J. Virol., 61, 889-897.
[Mark 1984] Mark, G.E.; Rapp, U.R. Primary structure of v-raf: relatedness to the src family of oncogenes (1984), Science, 224, 285-289.